2 reactions in ModelSEED biochemistry, ordered through shared intermediates.

1. thiocyanate aminohydrolase (rxn04031): NH3 + Carbonyl sulfide => H2O + 2 H+ + Thiocyanate. EC 3.5.5.8
2. RXN-1901.c (rxn23755): H2O + Carbonyl sulfide => CO2 + H+ + H2S. EC 3.13.1.7

The MetaCyc pathway above is thiocyanate degradation II.
Classes: Thiocyanate Degradation; Degradation/Utilization/Assimilation-Other; Degradation/Utilization/Assimilation